UDP-alpha-D-glucose:protopanaxadiol-type ginsenoside 3-O-glucosyltransferase (configuration-retaining)
KEGG reaction R12383

Equation:
UDP-glucose + Protopanaxadiol <=> UDP + (20S)-Ginsenoside Rh2

Compounds:
- UDP (C00015, C9H14N2O12P2)
- UDP-glucose (C00029, C15H24N2O17P2)
- Protopanaxadiol (C20715, C30H52O3)
- (20S)-Ginsenoside Rh2 (C22128, C36H62O8)

Substrate-product pairs:
- Protopanaxadiol / (20S)-Ginsenoside Rh2 (RC00049)

Pathways:
- Biosynthesis of various plant secondary metabolites (map00999)
- Biosynthesis of secondary metabolites (map01110)

Enzymes:
- protopanaxadiol-type ginsenoside 3-O-glucosyltransferase (EC 2.4.1.364)

Orthologs:
- protopanaxadiol-type ginsenoside 3-O-glucosyltransferase (UGT74AE2, K23521)
